Organism: Homo sapiens

Regulation collected from pathway and interaction resources:
- AR (Androgen receptor) regulates transcription of [this gene product] [HTRIdb; PMID 20610535]
- Binding partners, no direction known: KRT15 [HPRD, HuRI, IntAct, SPIKE; PMID 16189514, 32296183]; KRT31 [HINT, HuRI, IntAct; PMID 34133714, 25416956, 32296183]; KRT37 [HuRI, IntAct; PMID 32296183]; KRT38 [HuRI, IntAct; PMID 25416956, 29892012, 32296183]; KRT40 [HuRI, IntAct; PMID 25416956, 32296183]; KXD1 [HPRD, InnateDB; PMID 16189514]; OTX1 [HuRI, IntAct; PMID 25416956, 32296183]; SKIL [HPRD, SPIKE; PMID 15231748]

Intercellular roles and location: ecm, intracellular

Target: KRT81
Identifier: Q14533
Protein name: Keratin, type II cuticular Hb1